(Gal)2 (GalNAc)1 (Glc)1 (GlcNAc)1 (Cer)1
KEGG glycan G06174

[Properties]
- Mass: 892.8 (Cer)
- Composition: (Gal)2 (GalNAc)1 (Glc)1 (GlcNAc)1 (Cer)1

[Cross-references]
- CCSD
- GlyTouCan: G70866LY
- JCGGDB: JCGG-STR021375
